Relations of Homo sapiens MIR503HG in Comparative Toxicogenomics Database, through Pathway Commons
Gene-to-gene relations here were derived automatically, often by joining two papers through a shared chemical. They need not mean that one gene acts on the other.

MIR503HG has its expression controlled by NOG [PMID 27188386].
MIR503HG is affected by 17beta-estradiol [PMID 31614463]; Arsenic Trioxide [PMID 26705709]; Resveratrol [PMID 23557933]; S-(1,2-dichlorovinyl)-L-cysteine [PMID 35811015]; aflatoxin B1 [PMID 27153756]; beta-naphthoflavone [PMID 32858204]; bisphenol A [PMID 25047013]; cisplatin [PMID 27392435]; dexamethasone [PMID 25047013]; dorsomorphin [PMID 27188386]; lead diacetate [PMID 27562236]; lead(0) [PMID 37386098]; lipopolysaccharide [PMID 35811015]; nickel atom [PMID 25583101]; sodium arsenite [PMID 25493608]; triclosan [PMID 30510588]; valproic acid [PMID 26272509, 27188386, 28001369, 29154799]; zoledronic acid [PMID 24714768].